Organism: Homo sapiens
Source: UniProt location, features

Members (2):
- GFRAL, PGRMC1

Category: Single-pass membrane protein;Extracellular side